Polr3c (MGI:MGI:1921664)
Organism: Mus musculus
Type: Gene Ontology causal activity model

Other statements:
- Polr3c (part of RNA polymerase III complex) [sequence orthology: GO_REF:0000008]